Pathway figure: Summary of the activity of FANC proteins in the FA/BRCA pathway
Paper: Chromosome Instability in Fanconi Anemia: From Breaks to Phenotypic Consequences. Benilde García-de-Teresa, et al. Genes (Basel). 2020 Dec;11(12):1528. PMC7767525, Figure 1
Candidate Homo sapiens genes, from OCR of the figure and alias matching: ATR, FAAP24, FANCM, ID2, BRCA1, SLX4, REV1, RFWD3, USP1

Caption: Summary of the activity of FANC proteins in the FA/BRCA pathway. The main function of this pathway is the removal of DNA interstrand crosslink (ICL); 22 FANC proteins participate in: (1) Lesion recognition. FANCM and its partners recognize ICLs during the convergence of two replication forks and promote ATR activation; the CMG helicase complex is unloaded to allow the approach of the leading strands to the ICL. (2) FA core complex recruitment. FANCM and its partners recruit the FA core complex and UBE2T/FANCT (the “upstream” proteins), to exert their E3-ubiquitin ligase activity and monoubiquitinate the FANCI and FANCD2 heterodimer (also known as the “ID2 or central complex”). (3) ID2 complex monoubiquitination. The monoubiquitinated central complex activates the endonucleolytic function of FANCP-SLX4-FANCQ/XPF resulting in the unhooking of the ICL from one of the DNA strands and the generation of a DSB. Both DNA ends of the DSB are processed by the MRN/CtIP complex to form a 3′ overhang. In the opposite strand, the unhooked ICL has now become an adduct; to bypass it, the REV1-polymerase ζ complex (including FANCV protein) performs translesion synthesis of the new strand. (4) The processed DSB is repaired by homologous recombination. The “downstream” FANCD1/BRCA2, FANCN/PALB2, FANCS/BRCA1, FANCJ/BRIP1, FANCO/RAD51C and FANCR/RAD51 proteins coordinate to coat the processed DNA strand of the DSB with RAD51/FANCR and paralogs RAD51C/FANCO, to invade the newly polymerase ζ-synthesized double strand of its sister chromatid, using it as a template to recover the original nucleotide sequence. (5) The cycle finishes with deubiquitination and unloading of the ID2 complex by USP1-UAF1 and the removal of the ICL-adduct by NER (nucleotide excision repair) pathway [,,,,].
